SYT1: innate immunity interactions
Curated in InnateDB. Organism: Homo sapiens.

IKBKG interacts with SYT1 (physical association). affinity chromatography technology, PMID 20098747; protein array, PMID 20098747; anti tag coimmunoprecipitation, epithelial cell, embryonic kidney cell line, PMID 20098747